Sch 210972 biosynthetic gene cluster (FunBGCs FBGC00280)

Organism: Chaetomium globosum CBS 148.51
Core enzymes: PKS-NRPS

Genes, in cluster order
- cghA (CHGG_02368; EAQ90433.1): Diels-Alderase CghA
- cghB (CHGG_02369; EAQ90434.1): aldolase CghB
- cghC (CHGG_02370; EAQ90435.1): trans-acting enoylreductase CghC
- cghD (CHGG_02371; EAQ90436.1): transcription factor CghD
- cghE (CHGG_02372; EAQ90437.1): predicted protein CghE
- cghF (CHGG_02373; EAQ90438.1): transcription factor CghF
- cghG (CHGG_02374; EAQ90439.1): polyketide synthase-nonribosomal peptide synthetase CghG

References: PMID 26360642, doi:10.1002/cbic.201500386